Channel-type facilitator in Clostridioides difficile 630
Subsystem of iCN900, a genome-scale metabolic model of Clostridioides difficile 630. It holds 6 reactions and 12 genes.

1. Magnesium transport in/out via permease (no H+) (MGt5)
   Magnesium [extracellular space] -> Magnesium [cytosol]
   Genes: CD630_24360 or CD630_09020 or CD630_18310 or CD630_21220 or CD630_28320 or CD630_32700 or CD630_35200

2. Potassium transport out via proton antiport (Kt3r)
   H+ [cytosol] + Potassium [extracellular space] -> H+ [extracellular space] + Potassium [cytosol]

3. Formate transport via diffusion (FORt)
   Formate [extracellular space] <-> Formate [cytosol]
   Genes: CD630_34030

4. Nitrite transport, extracellular (NARK)
   Nitrite [extracellular space] -> Nitrite [cytosol]
   Genes: CD630_22300 or CD630_34030

5. Potassium transport via uniport (facilitated diffusion) (Kt1)
   Potassium [extracellular space] -> Potassium [cytosol]
   Genes: CD630_06970 or CD630_21420

6. Cation Diffusion Facilitator (Cdf) Tcdb:2.A.4.2.3 (r2465_1)
   Zinc [extracellular space] -> Zinc [cytosol]
   Genes: zupT or CD630_09020 or CD630_18310 or CD630_21220 or CD630_28320 or CD630_32700 or CD630_35200